Organism: Homo sapiens
Category: Metabolic

Description
Metabolites of sildenafil are predicted with biotransformer.

Proteins
Cytochrome P450 3A4 (CYP3A4, P08684)

Compounds and other labels in the diagram
Dalfopristin; Liver

References
PMID 35536252, PMID 11181494, PMID 3460094, PMID 3267210

Pathway: Dalfopristin Predicted Metabolism Pathway (SMP0174650)